# Mannan endo-1,4-beta-mannosidase (gene (GENBANK) MANNAN ENDO-1, UniProt A1A278, HMDBP13590); also called Beta-mannanase, Mannanase 26A, Mannanase A, Man26A, ManA

Organism: Bifidobacterium adolescentis ATCC 15703
EC: 3.2.1.78
Specific function: Beta-mannanase likely involved in the utilization of carbohydrates in the human gut. Catalyzes the hydrolysis of different beta-1,4-linked mannans, such as ivory nut mannan, konjac glucomannan, as well as carob and guar gum galactomannans, to a mixture of oligosaccharides. The dominant product from ivory nut mannan is found to be mannotriose; mannobiose and mannotetraose are produced to a lesser extent. Does not hydrolyze mannobiose, and hydrolyzes mannotriose at a significantly lower rate than the longer oligosaccharides.
Domains: Glyco_hydro_26 (PF02156), CBM_11 (PF03425)

## Pathways
Fructose and mannose metabolism (map00051); Quorum sensing (map02024)

## Associated metabolites
Glucomannan

## Gene Ontology
Biological process: mannan catabolic process; glucomannan metabolic process; galactomannan metabolic process; cellulose catabolic process
Cellular component: extracellular region; cell wall
Molecular function: cellulase activity; mannan binding; mannan endo-1,4-beta-mannosidase activity

## References
PMID 23064345